Association of TriC/CCT with target proteins during biosynthesis (SBML model, repository LucaSforza/sbml2sim)

Organism: Homo sapiens
Publication: PMID 19011634
Annotated as: Reactome R-HSA-390471

TRiC has broad recognition specificities, but in the cell it interacts with only a defined set of substrates (Yam et al. 2008). Many of its substrates that are targeted during biosynthesis are conserved between mammals and yeast (Yam et al. 2008).

Compartments: cytosol GO:0005829

Species
- CCT/TRiC:ADP [cytosol]: symbol species_390455; Reactome R-HSA-390455; UniProt Q92526 CCT6B; UniProt Q99832 CCT7; CHEBI:456216; UniProt P49368 CCT3; UniProt P48643 CCT5; UniProt P50991 CCT4; UniProt P17987 TCP1. Derived from a Reactome Complex. Here is Reactomes nested structure for this complex: (Q92526, Q99832, 8x456216, P49368, P48643, P50991, P17987, P78371, P40227, P50990). Reactome uses a nested structure for complexes, which cannot be fully represented in SBML Level 3 Version 1 core
- SPHK1 [cytosol]: symbol species_391267; UniProt Q9NYA1 SPHK1; Reactome R-HSA-391267; Reactome R-MMU-391267; Reactome R-RNO-391267; Reactome R-CFA-391267; Reactome R-BTA-391267; Reactome R-SSC-391267; Reactome R-GGA-391267. Derived from a Reactome EntityWithAccessionedSequence. This is a protein
- CCT/TRiC:ADP:Sphingosine kinase 1 [cytosol]: symbol species_391256; Reactome R-HSA-391256; UniProt Q92526 CCT6B; UniProt Q99832 CCT7; CHEBI:456216; UniProt P49368 CCT3; UniProt Q9NYA1 SPHK1; UniProt P48643 CCT5; UniProt P50991 CCT4. Derived from a Reactome Complex. Here is Reactomes nested structure for this complex: (Q92526, Q99832, 8x456216, P49368, Q9NYA1, P48643, P50991, P17987, P78371, P40227, P50990). Reactome uses a nested structure for complexes, which cannot be fully represented in SBML Level 3 Version 1 core
- unfolded CCT/TRiC substrate candidates [cytosol]: symbol species_391287; Reactome R-HSA-391287; UniProt Q9BVG8 KIFC3; UniProt Q9NRD1 FBXO6; UniProt O96020 CCNE2; UniProt Q5XUX1 FBXW9; UniProt Q969U6 FBXW5; UniProt P04637 TP53; UniProt P57775 FBXW4. Derived from a Reactome CandidateSet. A list of entities, one or more of which might perform the given function
- CCT/TRiC:substrate complex [cytosol]: symbol species_390481; Reactome R-HSA-390481; UniProt Q9BVG8 KIFC3; UniProt Q9NRD1 FBXO6; UniProt O96020 CCNE2; UniProt Q5XUX1 FBXW9; UniProt P78371 CCT2; UniProt Q969U6 FBXW5; UniProt P04637 TP53. Derived from a Reactome Complex. Here is Reactomes nested structure for this complex: (Q9BVG8, Q9NRD1, O96020, Q5XUX1, P78371, Q969U6, P04637, P57775, P61962, P40763, Q86WA8, 8x456216, P48643, Q969H0, P40227, Q9Y2T2, Q9BUR4, Q9Y6D5, O95302, O14556, Q5XX13, P17987, Q9UKT8, P04062, Q15477, P24864, Q92526, Q99832, O15379, Q9H0D6, P49368, O00567, Q9UKT7, Q9UKT5, P50991, Q9H1H9, P50990, P51784, Q9UKA1). Reactome uses a nested structure for complexes, which cannot be fully represented in SBML Level 3 Version 1 core

Reactions
1. Association of CCT/TriC with sphingosine kinase 1: CCT/TRiC:ADP [cytosol] + SPHK1 [cytosol] => CCT/TRiC:ADP:Sphingosine kinase 1 [cytosol]
   Reactome R-HSA-391266, PMID 18775504
   CCT/TRiC facilitates folding of newly translated SK1 into its mature active form (Zebol et al., 2008)
2. Association of CCT/TriC with other substrates during biosynthesis (unknown chaperone): CCT/TRiC:ADP [cytosol] + unfolded CCT/TRiC substrate candidates [cytosol] => CCT/TRiC:substrate complex [cytosol]
   Reactome R-HSA-390470, PMID 19011634, PMID 12502735, PMID 21098288, PMID 21995946, PMID 23747015, PMID 24756126
   A combination of proteomic and bioinformatics analyses of TRiC substrates has revealed that they have complex topologies that are slow folding and aggregation prone (Yam et al., 2008). These substrates are also enriched in proteins that belong to oligomeric assemblies suggesting that TRiC plays a role in promoting complex assembly (Yam et al., 2008). Two possible mechanisms describing the role of TriC have been suggested (Yam et al., 2008). The processes of TRiC-mediated folding and assembly could be directly coupled, or TRiC could fold monomeric subunits and hold them in an assembly-competent state until they associate with the appropriate partner subunits. The complete list of TriC subsrates is not yet known. Many of its substrates that are targeted during biosynthesis are conserved betw